Pathway figure: Putative mechanism of action of proteasome inhibitors and pharmacologic chaperones in congenital erythropoietic porphyria
Paper: Therapeutic potential of proteasome inhibitors in congenital erythropoietic porphyria. Jean-Marc Blouin, et al. Proc Natl Acad Sci U S A. 2013 Nov 5;110(45):18238-18243. PMC3831495, F5

Caption: Putative mechanism of action of proteasome inhibitors and pharmacologic chaperones in congenital erythropoietic porphyria. UROSC73R and UROSP248Q proteins are misfolded and subjected to premature degradation by the proteasome pathway, leading to a profound UROS enzymatic activity deficiency and the accumulation of URO I and COPRO I. Proteasome inhibitors could partially rescue UROSC73R and UROSP248Q expression and restore the metabolic heme biosynthetic pathway by preventing proteolysis. PCT ideally would stabilize UROSP248Q and UROSC73R proteins and prevent premature degradation by the proteasome pathway.
